A KEGG ortholog group

## Pathways
  Lysosome (map04142)

## Functional classification
  KEGG Orthology (KO) > Brite Hierarchies > Protein families: signaling and cellular processes > CD molecules
  CD molecules > Proteins

Name of this ortholog: CD68 antigen
KEGG ortholog K06501
Symbol: CD68, LAMP4

## Genes in model organisms
  Homo sapiens (human): CD68
  Mus musculus (house mouse): Cd68
  Rattus norvegicus (rat): Cd68
  Danio rerio (zebrafish): cd68

## References
  Holness CL and Simmons DL. Molecular cloning of CD68, a human macrophage marker related to lysosomal glycoproteins. Blood 81:1607-13 (1993) PMID:7680921
  Agur A et al. CD68 staining correlates with the size of residual mass but not with survival in classical Hodgkin lymphoma. Leuk Lymphoma 56:1315-9 (2015) doi:10.3109/10428194.2014.963081
